Organism: Salmonella gallinarum (strain 287/91 / NCTC 13346)

Sub-pathway: nicotinate D-ribonucleotide from nicotinate
Step 1 of 1: Nicotinate phosphoribosyltransferase, gene pncB (SG0946), UniProt B5R8M1, EC 6.3.4.21
  5-phospho-alpha-D-ribose 1-diphosphate + nicotinate + ATP + H2O = nicotinate beta-D-ribonucleotide + ADP + phosphate + diphosphate [RHEA:36163]
  Function: Catalyzes the synthesis of beta-nicotinate D-ribonucleotide from nicotinate and 5-phospho-D-ribose 1-phosphate at the expense of ATP.
  Evidence for the pathway: by sequence model

Sub-pathway: deamido-NAD(+) from nicotinate D-ribonucleotide
Step 1 of 1: Probable nicotinate-nucleotide adenylyltransferase, gene nadD (SG0649), UniProt B5R7Z3, EC 2.7.7.18
  nicotinate beta-D-ribonucleotide + ATP + H(+) = deamido-NAD(+) + diphosphate [RHEA:22860]
  Evidence for the pathway: by sequence model

Sub-pathway: NAD(+) from deamido-NAD(+) (ammonia route)
Step 1 of 1: NH(3)-dependent NAD(+) synthetase, gene nadE (SG1806), UniProt B5RAZ4, EC 6.3.1.5
  deamido-NAD(+) + NH4(+) + ATP = AMP + diphosphate + NAD(+) + H(+) [RHEA:21188]
  Function: Catalyzes the ATP-dependent amidation of deamido-NAD to form NAD. Uses ammonia as a nitrogen source.
  Evidence for the pathway: by sequence model

Sub-pathway: quinolinate from iminoaspartate
Step 1 of 1: Quinolinate synthase, gene nadA (SG0734), UniProt B5R6A2, EC 2.5.1.72
  iminosuccinate + dihydroxyacetone phosphate => quinolinate + phosphate + 2 H2O + H(+) [RHEA:25888]
  Cofactors: [4Fe-4S] cluster
  Location: Cytoplasm
  Function: Catalyzes the condensation of iminoaspartate with dihydroxyacetone phosphate to form quinolinate.
  Evidence for the pathway: by sequence model

Pathway: NAD(+) biosynthesis (cofactor biosynthesis) in Salmonella gallinarum (strain 287/91 / NCTC 13346).
